# hypothetical protein (PA3941)

Organism: Pseudomonas aeruginosa PAO1
Location: Cytoplasmic
General function: metabolic process
Specific function: hydrolase activity

## Gene Ontology
Function: hydrolase activity
Process: metabolic process